Acrolein
Rhinella marina, Comparative Toxicogenomics Database, MeSH D000171

Acrolein results in decreased expression of protein:
- CHRM2 (PMID 17941892)

Acrolein results in increased expression of protein:
- CHRM3 (PMID 17941892)
